Ventriculomegaly with cystic kidney disease
KEGG disease H02951
Category: Congenital malformation

Ventriculomegaly with cystic kidney disease (VMCKD) is a novel syndrome characterized by greatly elevated maternal serum alpha-fetoprotein and/or amniotic fluid alpha-fetoprotein levels, cerebral ventriculomegaly and renal findings similar to Finnish congenital nephrosis. All reported patients have been homozygotes or compound heterozygotes for sequence variants in the CRB2 genes. CRB2 encodes a transmembrane protein that is predominantly expressed in human fetal eye, retinal pigment epithelium/choroid, brain, and kidney.

[Genes]
CRB2 (crumbs cell polarity complex component 2)

[Classification]
Human diseases in ICD-11 classification > 20 Developmental anomalies > Multiple developmental anomalies or syndromes > LD20  Syndromes with central nervous system anomalies as a major feature

[Cross-references]
ICD-11: LD20.Y
MeSH: C565657
OMIM: 219730

[References]
Reuss A et al. Prenatal diagnosis of cystic kidney disease with ventriculomegaly: a report of six cases in two related sibships. Am J Med Genet 33:385-9 (1989) PMID:2478019
Slavotinek A et al. CRB2 mutations produce a phenotype resembling congenital nephrosis, Finnish type, with cerebral ventriculomegaly and raised alpha-fetoprotein. Am J Hum Genet 96:162-9 (2015) doi:10.1016/j.ajhg.2014.11.013
Lamont RE et al. Expansion of phenotype and genotypic data in CRB2-related syndrome. Eur J Hum Genet 24:1436-44 (2016) doi:10.1038/ejhg.2016.24
